L-valine biosynthesis in Sulfurisphaera tokodaii (strain DSM 16993 / JCM 10545 / NBRC 100140 / 7) (Sulfolobus tokodaii)

Class: Amino-acid biosynthesis

Sub-pathway: L-valine from pyruvate
Step 2 of 4: Ketol-acid reductoisomerase (NADP(+)), gene ilvC (STK_14450), UniProt Q971A9, EC 1.1.1.86
  (2R)-2,3-dihydroxy-3-methylbutanoate + NADP(+) = (2S)-2-acetolactate + NADPH + H(+) [RHEA:22068]
  (2R,3R)-2,3-dihydroxy-3-methylpentanoate + NADP(+) = (S)-2-ethyl-2-hydroxy-3-oxobutanoate + NADPH + H(+) [RHEA:13493]
  Cofactors: Mg(2+)
  Function: Involved in the biosynthesis of branched-chain amino acids (BCAA). Catalyzes an alkyl-migration followed by a ketol-acid reduction of (S)-2-acetolactate (S2AL) to yield (R)-2,3-dihydroxy-isovalerate. In the isomerase reaction, S2AL is rearranged via a Mg-dependent methyl migration to produce 3-hydroxy-3-methyl-2-ketobutyrate (HMKB). In the reductase reaction, this 2-ketoacid undergoes a metal-dependent reduction by NADPH to yield (R)-2,3-dihydroxy-isovalerate.
  Evidence for the pathway: by sequence model
Step 3 of 4: Dihydroxy-acid dehydratase, gene ilvD (STK_21720), UniProt Q96YK0, EC 4.2.1.9
  (2R)-2,3-dihydroxy-3-methylbutanoate => 3-methyl-2-oxobutanoate + H2O [RHEA:24809]
  (2R,3R)-2,3-dihydroxy-3-methylpentanoate => (S)-3-methyl-2-oxopentanoate + H2O [RHEA:27694]
  Cofactors: [2Fe-2S] cluster, Mg(2+)
  Function: Functions in the biosynthesis of branched-chain amino acids. Catalyzes the dehydration of (2R,3R)-2,3-dihydroxy-3-methylpentanoate (2,3-dihydroxy-3-methylvalerate) into 2-oxo-3-methylpentanoate (2-oxo-3-methylvalerate) and of (2R)-2,3-dihydroxy-3-methylbutanoate (2,3-dihydroxyisovalerate) into 2-oxo-3-methylbutanoate (2-oxoisovalerate), the penultimate precursor to L-isoleucine and L-valine, respectively.
  Evidence for the pathway: by sequence model
